Organism: Rippkaea orientalis (strain PCC 8801 / RF-1) (Cyanothece sp. (strain PCC 8801))

Member: Glutamyl-tRNA reductase, gene hemA (PCC8801_3645), UniProt B7K1R5, EC 1.2.1.70
  (S)-4-amino-5-oxopentanoate + tRNA(Glu) + NADP(+) = L-glutamyl-tRNA(Glu) + NADPH + H(+) [RHEA:12344]
  Evidence for the pathway: by sequence model
Member: Glutamate-1-semialdehyde 2,1-aminomutase, gene hemL (PCC8801_2361), UniProt B7K2I1, EC 5.4.3.8
  (S)-4-amino-5-oxopentanoate = 5-aminolevulinate [RHEA:14265]
  Cofactors: pyridoxal 5'-phosphate
  Location: Cytoplasm
  Evidence for the pathway: by sequence model

Pathway: chlorophyll biosynthesis (porphyrin-containing compound metabolism) in Rippkaea orientalis (strain PCC 8801 / RF-1) (Cyanothece sp. (strain PCC 8801)).
